Organism: Escherichia coli K-12 MG1655
General function: transmembrane transport
Specific function: Part of the yraHIJK fimbrial operon. Could contribute to adhesion to various surfaces in specific environmental niches. Increases adhesion to eukaryotic T24 bladder epithelial cells in the absence of fim operon. Probably involved in the export and assembly of fimbrial subunits across the outer membrane.

## Gene Ontology
Function: cell outer membrane; cellular response to DNA damage stimulus; fimbrial usher porin activity; integral component of membrane; pilus assembly; pilus organization; transmembrane transport

Protein: Outer membrane usher protein YraJ (yraJ, b3144, UniProt P42915)